Drug: Paliperidone palmitate (JAN/USAN)
KEGG drug D05340
Also called: Xeplion (TN); Trevicta (TN); Invega sustenna (TN); Invega trinza (TN)

Properties:
  Formula: C39H57FN4O4
  Exact mass: 664.4364
  Mol weight: 664.89

Efficacy:
  Antipsychotic, Serotonin receptor antagonist, Dopamine D2 receptor antagonist

Diseases:
  Schizophrenia

Targets:
  HTR2A
  DRD2

Pathways of the targets:
  Neuroactive ligand-receptor interaction (hsa04080)
  Serotonergic synapse (hsa04726)
  Dopaminergic synapse (hsa04728)

Class:
  Neuropsychiatric agent
  DG01478  Dopamine antagonist
  DG01474  Dopamine D2-receptor antagonist
  DG03005  Serotonin-dopamine antagonist (SDA)
  DG03200  Antipsychotic agent
  DG03064  Atypical antipsychotic

Classification:
  Anatomical Therapeutic Chemical (ATC) classification > N NERVOUS SYSTEM > N05 PSYCHOLEPTICS > N05A ANTIPSYCHOTICS > N05AX Other antipsychotics > N05AX13 Paliperidone
  USP drug classification > Antipsychotics > 2nd Generation/Atypical > Paliperidone
  Therapeutic category of drugs in Japan > 1  Agents affecting nervous system and sensory organs > 11  Agents affecting central nervous system > 117  Psychotropics > 1179  Others
  Drug groups > Neuropsychiatric agent > DG01478  Dopamine antagonist > DG01474  Dopamine D2-receptor antagonist > DG00907  Paliperidone
  Drug groups > Neuropsychiatric agent > DG03005  Serotonin-dopamine antagonist (SDA) > DG00907  Paliperidone
  Drug groups > Neuropsychiatric agent > DG03200  Antipsychotic agent > DG03064  Atypical antipsychotic > DG00907  Paliperidone
  Target-based classification of drugs > G Protein-coupled receptors > Rhodopsin family > Dopamine > DRD2
  Target-based classification of drugs > G Protein-coupled receptors > Rhodopsin family > Serotonin > HTR2A
  New drug approvals in Europe [br08329.html] > European public assessment reports (EPAR) authorised medicine
  New drug approvals in Japan [br08318.html] > Drugs with new active ingredients
  Prodrugs [br08324.html]

Comment:
  Serotonin-dopamine antagonists (SDA)
  Risperidone derivative
  Treatment of schizophrenia
  Active form of prodrug: Paliperidone
  Therapeutic category: 1179
  ATC code: N05AX13
  Chemical structure group: DG00907
  Product (DG00907): D05339<JP/US> D05340<JP/US>

Cross-references:
  CAS: 199739-10-1
  PubChem: 47207026
  ChEBI: 83807
  LigandBox: D05340
